EC 1.2.1.54: gamma-guanidinobutyraldehyde dehydrogenase

Class: Oxidoreductases (EC 1.-.-.-) > Acting on the aldehyde or oxo group of donors (EC 1.2.-.-) > With NAD(+) or NADP(+) as acceptor (EC 1.2.1.-)
Reaction catalysed:
- 4-guanidinobutanal + NAD(+) + H2O = 4-guanidinobutanoate + NADH + 2 H(+)
Rhea reactions: 4-guanidinobutanal + NAD(+) + H2O = 4-guanidinobutanoate + NADH + 2 H(+) (RHEA:14381)
Comments:
- Involved in the degradation of arginine in Pseudomonas putida (cf. EC 1.2.1.19).
Pathways recorded on its proteins:
- Amine and polyamine biosynthesis; betaine biosynthesis via choline pathway; betaine from betaine aldehyde (9)

Swiss-Prot proteins (9 in 4 organisms):
- Arabidopsis thaliana (Mouse-ear cress): ALDH10A8 (Q9S795), ALDH10A9 (Q9STS1)
- Pisum sativum (Garden pea) (Lathyrus oleraceus): AMADH1 (Q8VWZ1), AMADH2 (Q93YB2)
- Solanum lycopersicum (Tomato) (Lycopersicon esculentum): AMADH1 (Q56R04), AMADH2 (B6ECN9)
- Zea mays (Maize): AMADH2 (C6KEM4), AMADH1A (C0P9J6), AMADH1B (G5DDC2)
